TRIM69 activation of STK3 by ubiquitination leading to centrosome separation (Human)
Organism: Homo sapiens
Type: Gene Ontology causal activity model
Gene products: NEK2, PLK1, STK3, TRIM69

Steps, upstream to downstream:
1. ubiquitin protein ligase activity, enabled by TRIM69 [PMID 37739411]
   input: STK3 [PMID 37739411]
   occurs in: centrosome [PMID 37739411]
   part of: protein localization to centrosome [PMID 37739411]
   provides input for step 2 (PLK1 protein serine kinase activity) [PMID 37739411]

2. protein serine kinase activity, enabled by PLK1 [PMID 21723128]
   input: STK3 [PMID 21723128]
   occurs in: centrosome [PMID 23455478]
   part of: centrosome cycle [PMID 18477460]
   directly positively regulates (+) step 3 (STK3 protein serine/threonine kinase activity) [PMID 21723128]

3. protein serine/threonine kinase activity, enabled by STK3 [PMID 18328708]
   input: NEK2 [PMID 21076410]
   occurs in: centrosome [PMID 21076410]
   part of: protein localization to centrosome [PMID 21076410]
   directly positively regulates (+) step 4 (NEK2 protein kinase activity) [PMID 18328708]

4. protein kinase activity, enabled by NEK2 [PMID 10880350]
   occurs in: centrosome [PMID 21399614]
   part of: centrosome separation [PMID 18086858]